KXS ameliorated behavioral and pathological deterioration via the improvement of neurotransmitters and PI3K/Akt signaling pathways on the AD model
Classic Prescription, Kai-Xin-San, Ameliorates Alzheimer's Disease as an Effective Multitarget Treatment: From Neurotransmitter to Protein Signaling Pathway. Sirui Guo, et al. Oxid Med Cell Longev. 2019;2019:9096409. PMC6636599, F8
